EC 2.3.1.205, fumigaclavine B O-acetyltransferase (SABIO-RK enzyme)
Class: Transferases > Acyltransferases > Acyltransferases

Reactions measured:
- Acetyl-CoA + Fumigaclavine B <-> Coenzyme A + Fumigaclavine A